Automatic matches of the figure's words to Homo sapiens gene names (unchecked): PGLYRP1, CATED, NOD2, NOD1
Automatic matches of the figure's words to Mus musculus gene names (unchecked): Pglyrp1, lec, Trem1, Nod2, Nod1

Caption: Violin plot generated from single-cell RNA sequencing (scRNA-seq) displaying TREM-1 expression on neutrophils (green), alveolar macrophages (AM, gold), and inflammatory monocytes (IM) at 4DP1 (A). TREM-1 activation measured via NFAT-driven luminescence (relative luminescence units, RLU) in TREM-1 reporter cells treated with recombinant human PGLYRP1 with or without 5μg/mL of Lys-type peptidoglycan derived from Staphylococcus aureus, tracheal cytotoxin (TCT) or a DAP-type PGN from Bacillus subtilis (5 μg/mL) (B). Diagram depicting proposed model of exogenous PGLYRP1 boosting NOD1 and TREM-1 signaling, but dampening NOD2 signaling. Diagram further depicts B. pertussis co-opting these pathways via release of TCT to block TREM-1 signaling and bias NOD signaling (C). All TREM-1 activation assays were performed with biological triplicates (n = 3). Statistical analyses were performed using unpaired two-tailed Student’s t-test. *, p-value < 0.05, **, p-value < 0.01, *** p-value < 0.005, **** p-value < 0.001
Paper: A dual role for PGLYRP1 in host defense and immune regulation during B. pertussis infection. David M Rickert, et al. bioRxiv. 2025 Sep 27;NA(NA). PMC12485853, F4
Pathway figure: TCT inhibits PGLYRP1 signaling via TREM-1
